Rapid activation of the bivalent gene Sox21 requires displacement of multiple layers of gene-silencing machinery
Rapid activation of the bivalent gene Sox21 requires displacement of multiple layers of gene-silencing machinery. Harini Chakravarthy, et al. FASEB J. 2011 Jan;25(1):206-218. PMC3005418, F8

Model for bivalent gene regulation in ESCs: Bivalent, lineage-specific developmental regulatory genes remain silent in ESCs due to the presence of multiple, redundantly functioning repressive complexes, which likely collaborate to maintain a repressive environment to prevent gene activation. However, the coexistence of positive regulatory features at these genes allows for rapid activation during differentiation when appropriate signals for specific bivalent genes appear. This is facilitated by rapid exit of the repressive complexes from bivalent genes undergoing activation (A). The bivalent features remain associated with the gene when ESCs are induced to differentiate along a different pathway, and the gene remains inactive under these circumstances, which argues that the spurious activation of poised genes is prevented due to the presence of bivalent features which continue to allow the gene to remain in the poised state while preventing its inappropriate activation (B). Finally, crucial lineage-specific developmental regulators are kept under tight control via the existence of multiple layers of redundantly functioning mechanisms, and, in this way, loss of a single repressive complex is insufficient to allow gene activation due to the presence of other repressive mechanisms (C).

Automatic matches of the figure's words to Homo sapiens gene names (unchecked): PRC1, POLI, HDAC2, SOX2
Automatic matches of the figure's words to Mus musculus gene names (unchecked): Prc1, Poli, Hdac2, Sox2
